4alpha-formyl-ergosta-7,24(241)-dien-3beta-ol (cpd23630) in ModelSEED biochemistry

formula C29H46O2, charge 0, mass 426.0; SMILES C=C(CC[C@@H](C)[C@H]1CC[C@H]2C3=CC[C@H]4[C@H](C=O)[C@@H](O)CC[C@]4(C)[C@H]3CC[C@]12C)C(C)C; InChIKey RFKHEEQSEZBUAP-KMPIVKRFSA-N

Synonyms: (3beta,4alpha,5alpha)-3-hydroxyergosta-7,24(28)-diene-4-carbaldehyde; 3beta-hydroxy-5alpha-ergosta-7,24(28)-diene-4alpha-carbaldehyde; 4alpha-formyl-ergosta-7,24(24(1))-dien-3beta-ol

MetaCyc CPD-12908; ChEBI 142849

Formed in:
- NADH + O2 + H+ + 4alpha-hydroxymethyl-ergosta-7,24(241)-dien-3beta-ol + FERRICYTOCHROME-B5 <=> 2 H2O + NAD + 4alpha-formyl-ergosta-7,24(241)-dien-3beta-ol + FERROCYTOCHROME-B5 (rxn22242, EC 1.14.13.-)
- O2 + 2 H+ + 4alpha-hydroxymethyl-ergosta-7,24(241)-dien-3beta-ol + 2 FERROCYTOCHROME-B5 <=> 2 H2O + 4alpha-formyl-ergosta-7,24(241)-dien-3beta-ol + 2 FERRICYTOCHROME-B5 (rxn46397)
- O2 + 2 H+ + 4alpha-hydroxymethyl-ergosta-7,24(241)-dien-3beta-ol + 2 Fe(II)-[cytochrome b5] <=> 2 H2O + 4alpha-formyl-ergosta-7,24(241)-dien-3beta-ol + 2 Fe(III)-[cytochrome b5] (rxn54567)
Consumed in:
- NADH + O2 + 4alpha-formyl-ergosta-7,24(241)-dien-3beta-ol + FERRICYTOCHROME-B5 <=> H2O + NAD + 4alpha-carboxy-ergosta-7,24(241)-dien-3beta-ol + FERROCYTOCHROME-B5 (rxn22243, EC 1.14.13.-)
- O2 + H+ + 4alpha-formyl-ergosta-7,24(241)-dien-3beta-ol + 2 FERROCYTOCHROME-B5 <=> H2O + 4alpha-carboxy-ergosta-7,24(241)-dien-3beta-ol + 2 FERRICYTOCHROME-B5 (rxn47124)
- O2 + H+ + 4alpha-formyl-ergosta-7,24(241)-dien-3beta-ol + 2 Fe(II)-[cytochrome b5] <=> H2O + 4alpha-carboxy-ergosta-7,24(241)-dien-3beta-ol + 2 Fe(III)-[cytochrome b5] (rxn54568)